Spermine degradation in Mus musculus (Mouse)

Class: Amine and polyamine degradation

Member: Spermine oxidase, gene Smox, UniProt Q99K82, EC 1.5.3.16
  spermine + O2 + H2O = 3-aminopropanal + spermidine + H2O2 [RHEA:25804] PMID:12141946, PMID:14764092
  Cofactors: FAD
  Location: Cytoplasm. [Isoform 2]: Cytoplasm. Nucleus
  Evidence for the pathway: experimental (PMID:14764092)
